Candidate Homo sapiens genes, from OCR of the figure and alias matching: HMGB1, TRAF6, IRF3, TLR4, MYD88, TIRAP, CD14

Caption: The inflammatory response, including the recruitment and migration of immune cells to the site of infection and release of cytokines, is mediated by lipopolysaccharide (LPS). LPS bound to LPS-binding protein (LBP) is presented to CD14. CD14 maneuvers the LPS-LBP complex to TLR4, and LPS, in combination with accessory molecule MD2, activates TLR4 signaling. LPS induces activation of the tumor necrosis factor receptor (TNFR)-associated factor 6 (TRAF6)-p38 MAPK pathway and induces the expression of TNF-α and Beclin 1 by NF-κB. NF-κB inhibits TNF-α-induced autophagy. Multiple means to promote ROS production converge on the mitochondria or alternatively, NADPH oxidases such as NOX2 and NOX4. These in turn results in activation of autophagy through Atg4 activation, ultimately reducing the binding of Beclin 1 to Bcl-2. TRIF-dependent and/or MyD88-dependent TLR4 pathway is required for LPS-induced autophagy in macrophages. Moreover, TRAF6-mediated ubiquitination of Beclin1 amplifies TLR4-induced autophagy. HMGB1 links sterile injury and infection-induced immunity. Stimuli that enhance reactive oxygen species promote cytosolic translocation of HMGB1 and thereby enhance autophagic flux. HMGB1 directly interacts with Beclin1, displacing Bcl-2 requiring the cysteines at positions C23 and C45 within HMGB1. The HMGB1/RAGE interaction activates parallel signaling pathways, including ERK1/2 and NF- κB activation. Mitogen-activated protein kinases (MAPKs), such as JNK1 and ERK1/2, also phosphorylate Bcl-2 driving subsequent dissociation of the Beclin 1-Bcl-2 complex. Notably, DAPK phosphorylates Beclin 1, promoting the dissociation of Beclin 1 from Bcl-2 like proteins, which in turn induces autophagy. Activation of phagocytic NADPH oxidase (NOX2) by HMGB1 requires TLR4 expression; the activation of other NADPH oxidases and interaction with TLRs is less clear. Thus PAMPs (LPS) and DAMPs (HMGB1) drive autophagy/immunophagy, regulating immune, stromal, and tumor cell functions.
Paper: PAMPs and DAMPs: Signal 0s that Spur Autophagy and Immunity. Daolin Tang, et al. Immunol Rev. ;249(1):158-175. PMC3662247, Fig. 6
Pathway figure: PAMPs and DAMPs: Signal 0s that Spur Autophagy and Immunity
